Protein Expression of Let-7a Target Genes are Altered in a LASP1-Ago2 Interaction-Dependent Manner
The CXCR4-Dependent LASP1-Ago2 Interaction in Triple-Negative Breast Cancer. Augustus M. C. Tilley, et al. Cancers (Basel). 2020 Sep;12(9):2455. PMC7564666, F6

Protein Expression of Let-7a Target Genes are Altered in a LASP1-Ago2 Interaction-Dependent Manner. (A) Western blotting of Bone-Un LASP1 KO cell lines with re-introduced LASP1 and its mutants for Ago2 expression and eIF4G2 (n = 3). (B) Western blotting of additional Let-7a targets vinculin (n = 3), CCR7 (n = 3), and cyclin D1 (n = 3). (C) Model of the CXCR4-LASP1-Ago2 pathway in the presence or absence of CXCL12. In the absence of CXCL12, LASP1 is phosphorylated on S146 and remains bound to CXCR4, while Ago2 can freely use Let-7a to repress motility-related targets. In the presence of CXCL12, CXCR4 is stimulated which induces dephosphorylation of LASP1 on S146 and phosphorylation on the Y171 site. Once phosphorylated on Y171 LASP1 can bind to Ago2 and alter Let-7a driven RNAi. Two of the multiple possibilities of how LASP1 could prevent Let-7a driven RNAi are illustrated; first, where LASP1 binds to Let-7a-bound Ago2 and interferes with target binding; second, where LASP1 binds to Ago2 and prevents Ago2 binding to Let-7a. Uncropped version of the Western Blots is available in .

Possible Homo sapiens genes, matched automatically to the figure's text: AGO2, LASP1, CCR7, EIF4G2, CCND1, CXCL12
